DPH3P1 (Homo sapiens): relations recorded in Comparative Toxicogenomics Database

DPH3P1 is affected by 2-palmitoylglycerol [PMID 37199045]; benzo[a]pyrene [PMID 27901495]; cadmium atom [PMID 35301059]; copper(II) sulfate [PMID 19549813]; silicon dioxide [PMID 25895662]; sunitinib [PMID 31533062]; urethane [PMID 28818685].